Ppbp (MGI:MGI:1888712)
GO-CAM causal activity model. Organism: Mus musculus.

Annotated activities:
- Ppbp has chemokine activity [PMID 23550035]
- Ppbp acts causally upstream of or within leukocyte migration involved in inflammatory response [PMID 23550035]